RHEA:19261: ABC-type heme transporter

Enzyme classification: EC 7.6.2.5, ABC-type heme transporter
Equation: heme b(in) + ATP + H2O = heme b(out) + ADP + phosphate + H(+)
Left side:
- heme b [ferroheme b(2−)] (inside): CHEBI:60344; formula C34H30FeN4O4, charge -2; SMILES C=CC1=C(C)C2=Cc3c(C=C)c(C)c4n3[Fe-2]35n6c(c(C)c(CCC(=O)[O-])c6=CC6=[N+]3C(=C4)C(C)=C6CCC(=O)[O-])=CC1=[N+]25
- ATP [ATP(4−)]: CHEBI:30616; formula C10H12N5O13P3, charge -4; SMILES Nc1ncnc2c1ncn2[C@@H]1O[C@H](COP(=O)([O-])OP(=O)([O-])OP(=O)([O-])[O-])[C@@H](O)[C@H]1O
- H2O [water]: CHEBI:15377; formula H2O, charge 0; SMILES O
Right side:
- heme b [ferroheme b(2−)] (outside): CHEBI:60344; formula C34H30FeN4O4, charge -2; SMILES C=CC1=C(C)C2=Cc3c(C=C)c(C)c4n3[Fe-2]35n6c(c(C)c(CCC(=O)[O-])c6=CC6=[N+]3C(=C4)C(C)=C6CCC(=O)[O-])=CC1=[N+]25
- ADP [ADP(3−)]: CHEBI:456216; formula C10H12N5O10P2, charge -3; SMILES Nc1ncnc2c1ncn2[C@@H]1O[C@H](COP(=O)([O-])OP(=O)([O-])[O-])[C@@H](O)[C@H]1O
- phosphate [hydrogenphosphate]: CHEBI:43474; formula HO4P, charge -2; SMILES O=P([O-])([O-])O
- H(+) [hydron]: CHEBI:15378; formula H, charge 1; SMILES [H+]
Reaction SMILES (left to right): C=CC1=C(C)/C2=C/C3=C(C=C)C(C)=C4/C=C5/C(C)=C(CCC(=O)[O-])C6=[N+]5[Fe-2]5(N43)N3C(=C6)C(CCC(=O)[O-])=C(C)/C3=C/C1=[N+]25.NC1=NC=NC2=C1N=CN2[C@@H]1O[C@H](COP(=O)([O-])OP(=O)([O-])OP(=O)([O-])[O-])[C@@H](O)[C@H]1O.[H]O[H]>>C=CC1=C(C)/C2=C/C3=C(C=C)C(C)=C4/C=C5/C(C)=C(CCC(=O)[O-])C6=[N+]5[Fe-2]5(N43)N3C(=C6)C(CCC(=O)[O-])=C(C)/C3=C/C1=[N+]25.NC1=NC=NC2=C1N=CN2[C@@H]1O[C@H](COP(=O)([O-])OP(=O)([O-])[O-])[C@@H](O)[C@H]1O.O=P([O-])([O-])O.[H+]
Status: approved, transport across a membrane, chemically balanced.
Gene Ontology function: GO:0015439 ABC-type heme transporter activity
Cross-references: Reactome R-HSA-382560.2; Reactome R-HSA-917979.5; MetaCyc 3.6.3.41-RXN

Enzymes curated in Swiss-Prot (132 proteins, 128 organisms):
- Homo sapiens (Human): ABCB6, ATP-binding cassette sub-family B member 6 (Q9NP58; physiological direction left-to-right; experimental; PMID:17006453, PMID:17661442, PMID:23792964)
- Agrobacterium fabrum (strain C58 / ATCC 33970) (Agrobacterium tumefaciens (strain C58)): ccmA, Cytochrome c biogenesis ATP-binding export protein CcmA (Q8UC12; by sequence model)
- Albidiferax ferrireducens (strain ATCC BAA-621 / DSM 15236 / T118) (Rhodoferax ferrireducens): ccmA, Cytochrome c biogenesis ATP-binding export protein CcmA (Q21QL9; by sequence model)
- Alcanivorax borkumensis (strain ATCC 700651 / DSM 11573 / NCIMB 13689 / SK2): ccmA, Cytochrome c biogenesis ATP-binding export protein CcmA (Q0VR80; by sequence model)
- Aliivibrio fischeri (strain ATCC 700601 / ES114) (Vibrio fischeri): ccmA, Cytochrome c biogenesis ATP-binding export protein CcmA (Q5E3S7; by sequence model)
- Alkalilimnicola ehrlichii (strain ATCC BAA-1101 / DSM 17681 / MLHE-1): ccmA, Cytochrome c biogenesis ATP-binding export protein CcmA (Q0A808; by sequence model)
- Anaplasma marginale (strain St. Maries): ccmA, Cytochrome c biogenesis ATP-binding export protein CcmA (Q5PBP5; by sequence model)
- Arabidopsis thaliana (Mouse-ear cress): ABCI1, ABC transporter I family member 1 (Q9C8T1)
- Aromatoleum aromaticum (strain DSM 19018 / LMG 30748 / EbN1) (Azoarcus sp. (strain EbN1)): ccmA, Cytochrome c biogenesis ATP-binding export protein CcmA (Q5P3L0; by sequence model)
- Bartonella henselae (strain ATCC 49882 / DSM 28221 / CCUG 30454 / Houston 1) (Rochalimaea henselae): ccmA, Cytochrome c biogenesis ATP-binding export protein CcmA (Q6G529; by sequence model)
- Bartonella quintana (strain Toulouse) (Rochalimaea quintana): ccmA, Cytochrome c biogenesis ATP-binding export protein CcmA (Q6G0V9; by sequence model)
- Bordetella bronchiseptica (strain ATCC BAA-588 / NCTC 13252 / RB50) (Alcaligenes bronchisepticus): ccmA, Cytochrome c biogenesis ATP-binding export protein CcmA (Q7WIP8; by sequence model)
- Bordetella parapertussis (strain 12822 / ATCC BAA-587 / NCTC 13253): ccmA, Cytochrome c biogenesis ATP-binding export protein CcmA (Q7W736; by sequence model)
- Bradyrhizobium diazoefficiens (strain JCM 10833 / BCRC 13528 / IAM 13628 / NBRC 14792 / USDA 110): ccmA, Cytochrome c biogenesis ATP-binding export protein CcmA (P30963; by sequence model)
- Brucella abortus (strain 2308): ccmA, Cytochrome c biogenesis ATP-binding export protein CcmA (Q2YNU0; by sequence model)
- Brucella abortus biovar 1 (strain 9-941): ccmA, Cytochrome c biogenesis ATP-binding export protein CcmA (Q57FS7; by sequence model)
- Brucella melitensis biotype 1 (strain ATCC 23456 / CCUG 17765 / NCTC 10094 / 16M): ccmA, Cytochrome c biogenesis ATP-binding export protein CcmA (Q8YEM5; by sequence model)
- Brucella suis biovar 1 (strain 1330): ccmA, Cytochrome c biogenesis ATP-binding export protein CcmA (Q8G358; by sequence model)
- Caulobacter vibrioides (strain ATCC 19089 / CIP 103742 / CB 15) (Caulobacter crescentus): ccmA, Cytochrome c biogenesis ATP-binding export protein CcmA (Q9A298; by sequence model)
- Cereibacter sphaeroides (strain ATCC 17023 / DSM 158 / JCM 6121 / CCUG 31486 / LMG 2827 / NBRC 12203 / NCIMB 8253 / ATH 2.4.1.) (Rhodobacter sphaeroides): ccmA, Cytochrome c biogenesis ATP-binding export protein CcmA (O33570; by sequence model)
- Chelativorans sp. (strain BNC1): ccmA, Cytochrome c biogenesis ATP-binding export protein CcmA (Q11CZ6; by sequence model)
- Colwellia psychrerythraea (strain 34H / ATCC BAA-681) (Vibrio psychroerythus): ccmA, Cytochrome c biogenesis ATP-binding export protein CcmA (Q487I2; by sequence model)
- Cupriavidus metallidurans (strain ATCC 43123 / DSM 2839 / NBRC 102507 / CH34) (Ralstonia metallidurans): ccmA2, Cytochrome c biogenesis ATP-binding export protein CcmA 2 (Q1LFZ8; by sequence model); ccmA1, Cytochrome c biogenesis ATP-binding export protein CcmA 1 (Q1LKR4; by sequence model)
- Cupriavidus necator (strain ATCC 17699 / DSM 428 / KCTC 22496 / NCIMB 10442 / H16 / Stanier 337) (Ralstonia eutropha): ccmA, Cytochrome c biogenesis ATP-binding export protein CcmA (Q7WXC1; by sequence model)
- Cupriavidus pinatubonensis (strain JMP 134 / LMG 1197) (Cupriavidus necator (strain JMP 134)): ccmA, Cytochrome c biogenesis ATP-binding export protein CcmA (Q46RX0; by sequence model)
- Dechloromonas aromatica (strain RCB): ccmA, Cytochrome c biogenesis ATP-binding export protein CcmA (Q478L3; by sequence model)
- Escherichia coli (strain K12): ccmA, Cytochrome c biogenesis ATP-binding export protein CcmA (P33931; by sequence model)
- Escherichia coli (strain UTI89 / UPEC): ccmA, Cytochrome c biogenesis ATP-binding export protein CcmA (Q1R9L8; by sequence model)
- Escherichia coli O157:H7: ccmA, Cytochrome c biogenesis ATP-binding export protein CcmA (Q8XE58; by sequence model)
- Escherichia coli O6:H1 (strain CFT073 / ATCC 700928 / UPEC): ccmA, Cytochrome c biogenesis ATP-binding export protein CcmA (Q8FFR2; by sequence model)
- Escherichia coli O6:K15:H31 (strain 536 / UPEC): ccmA, Cytochrome c biogenesis ATP-binding export protein CcmA (Q0TFP1; by sequence model)
- Gluconobacter oxydans (strain 621H) (Gluconobacter suboxydans): ccmA, Cytochrome c biogenesis ATP-binding export protein CcmA (Q5FQN4; by sequence model)
- Granulibacter bethesdensis (strain ATCC BAA-1260 / CGDNIH1): ccmA, Cytochrome c biogenesis ATP-binding export protein CcmA (Q0BV49; by sequence model)
- Haemophilus ducreyi (strain 35000HP / ATCC 700724): ccmA, Cytochrome c biogenesis ATP-binding export protein CcmA (Q7VN12; by sequence model)
- Haemophilus influenzae (strain 86-028NP): ccmA, Cytochrome c biogenesis ATP-binding export protein CcmA (Q4QLJ9; by sequence model)
- Haemophilus influenzae (strain ATCC 51907 / DSM 11121 / KW20 / Rd): ccmA, Cytochrome c biogenesis ATP-binding export protein CcmA (P45032; by sequence model)
- Hahella chejuensis (strain KCTC 2396): ccmA, Cytochrome c biogenesis ATP-binding export protein CcmA (Q2SE49; by sequence model)
- Histophilus somni (strain 129Pt) (Haemophilus somnus): ccmA, Cytochrome c biogenesis ATP-binding export protein CcmA (Q0I2G0; by sequence model)
- Hyphomonas neptunium (strain ATCC 15444): ccmA, Cytochrome c biogenesis ATP-binding export protein CcmA (Q0BWF7; by sequence model)
- Idiomarina loihiensis (strain ATCC BAA-735 / DSM 15497 / L2-TR): ccmA, Cytochrome c biogenesis ATP-binding export protein CcmA (Q5QZP7; by sequence model)
- Jannaschia sp. (strain CCS1): ccmA, Cytochrome c biogenesis ATP-binding export protein CcmA (Q28NZ8; by sequence model)
- Legionella pneumophila: ccmA, Cytochrome c biogenesis ATP-binding export protein CcmA (Q8RPP4; by sequence model)
- Legionella pneumophila (strain Lens): ccmA, Cytochrome c biogenesis ATP-binding export protein CcmA (Q5WY52; by sequence model)
- Legionella pneumophila (strain Paris): ccmA, Cytochrome c biogenesis ATP-binding export protein CcmA (Q5X6P7; by sequence model)
- Legionella pneumophila subsp. pneumophila (strain Philadelphia 1 / ATCC 33152 / DSM 7513): ccmA, Cytochrome c biogenesis ATP-binding export protein CcmA (Q5ZX76; by sequence model)
- Mannheimia succiniciproducens (strain KCTC 0769BP / MBEL55E): ccmA, Cytochrome c biogenesis ATP-binding export protein CcmA (Q65V02; by sequence model)
- Maricaulis maris (strain MCS10) (Caulobacter maris): ccmA, Cytochrome c biogenesis ATP-binding export protein CcmA (Q0AKQ2; by sequence model)
- Mesocricetus auratus (Golden hamster): ABCB6, ATP-binding cassette sub-family B member 6 (A0A125QXJ1; physiological direction left-to-right; by similarity)
- Mesorhizobium japonicum (strain LMG 29417 / CECT 9101 / MAFF 303099) (Mesorhizobium loti (strain MAFF 303099)): ccmA, Cytochrome c biogenesis ATP-binding export protein CcmA (Q98EA4; by sequence model)
- Methylococcus capsulatus (strain ATCC 33009 / NCIMB 11132 / Bath): ccmA, Cytochrome c biogenesis ATP-binding export protein CcmA (Q60AB3; by sequence model)
- Mus musculus (Mouse): Abcb6, ATP-binding cassette sub-family B member 6 (Q9DC29; physiological direction left-to-right; by similarity)
- Nitrobacter hamburgensis (strain DSM 10229 / NCIMB 13809 / X14): ccmA, Cytochrome c biogenesis ATP-binding export protein CcmA (Q1QR47; by sequence model)
- Nitrobacter winogradskyi (strain ATCC 25391 / DSM 10237 / CIP 104748 / NCIMB 11846 / Nb-255): ccmA, Cytochrome c biogenesis ATP-binding export protein CcmA (Q3SVV2; by sequence model)
- Nitrosococcus oceani (strain ATCC 19707 / BCRC 17464 / JCM 30415 / NCIMB 11848 / C-107): ccmA, Cytochrome c biogenesis ATP-binding export protein CcmA (Q3JCI7; by sequence model)
- Nitrosomonas europaea (strain ATCC 19718 / CIP 103999 / KCTC 2705 / NBRC 14298): ccmA, Cytochrome c biogenesis ATP-binding export protein CcmA (Q82WC8; by sequence model)
- Nitrosospira multiformis (strain ATCC 25196 / NCIMB 11849 / C 71): ccmA, Cytochrome c biogenesis ATP-binding export protein CcmA (Q2Y9Q1; by sequence model)
- Novosphingobium aromaticivorans (strain ATCC 700278 / DSM 12444 / CCUG 56034 / CIP 105152 / NBRC 16084 / F199): ccmA, Cytochrome c biogenesis ATP-binding export protein CcmA (Q2G9A9; by sequence model)
- Paraburkholderia xenovorans (strain LB400): ccmA, Cytochrome c biogenesis ATP-binding export protein CcmA (Q13I12; by sequence model)
- Paracoccus denitrificans (strain Pd 1222): ccmA, Cytochrome c biogenesis ATP-binding export protein CcmA (P52218; by sequence model)
- Paramagnetospirillum magneticum (strain ATCC 700264 / AMB-1) (Magnetospirillum magneticum): ccmA, Cytochrome c biogenesis ATP-binding export protein CcmA (Q2VZJ1; by sequence model)
- Pasteurella multocida (strain Pm70): ccmA, Cytochrome c biogenesis ATP-binding export protein CcmA (Q9CPN2; by sequence model)
- Pectobacterium atrosepticum (strain SCRI 1043 / ATCC BAA-672) (Erwinia carotovora subsp. atroseptica): ccmA, Cytochrome c biogenesis ATP-binding export protein CcmA (Q6D606; by sequence model)
- Photobacterium profundum (strain SS9): ccmA, Cytochrome c biogenesis ATP-binding export protein CcmA (Q6LTL7; by sequence model)
- Pseudomonas aeruginosa: ccmA, Cytochrome c biogenesis ATP-binding export protein CcmA (Q8GQ92; by sequence model)
- Pseudomonas aeruginosa (strain ATCC 15692 / DSM 22644 / CIP 104116 / JCM 14847 / LMG 12228 / 1C / PRS 101 / PAO1): ccmA, Cytochrome c biogenesis ATP-binding export protein CcmA (Q9I3N7; by sequence model)
- Pseudomonas fluorescens (strain ATCC BAA-477 / NRRL B-23932 / Pf-5): ccmA, Cytochrome c biogenesis ATP-binding export protein CcmA (Q4KG27; by sequence model)
- Pseudomonas fluorescens (strain Pf0-1): ccmA, Cytochrome c biogenesis ATP-binding export protein CcmA (Q3KFY6; by sequence model)
- Pseudomonas putida (strain ATCC 47054 / DSM 6125 / CFBP 8728 / NCIMB 11950 / KT2440): ccmA, Cytochrome c biogenesis ATP-binding export protein CcmA (Q88EX5; by sequence model)
- Pseudomonas putida (strain GB-1): ccmA, Cytochrome c biogenesis ATP-binding export protein CcmA (P95487; by sequence model)
- Pseudomonas savastanoi pv. phaseolicola (strain 1448A / Race 6) (Pseudomonas syringae pv. phaseolicola (strain 1448A / Race 6)): ccmA, Cytochrome c biogenesis ATP-binding export protein CcmA (Q48GL0; by sequence model)
- Pseudomonas syringae pv. syringae (strain B728a): ccmA, Cytochrome c biogenesis ATP-binding export protein CcmA (Q4ZQZ7; by sequence model)
- Pseudomonas syringae pv. tomato (strain ATCC BAA-871 / DC3000): ccmA, Cytochrome c biogenesis ATP-binding export protein CcmA (Q87Z03; by sequence model)
- Rattus norvegicus (Rat): Abcb6, ATP-binding cassette sub-family B member 6 (O70595; physiological direction left-to-right; by similarity)
- Reclinomonas americana: CCMA, Cytochrome c biogenesis ATP-binding export protein CcmA (O21280; curator inference)
- Rhizobium etli: ccmA, Cytochrome c biogenesis ATP-binding export protein CcmA (Q52733; by sequence model)
- Rhizobium etli (strain ATCC 51251 / DSM 11541 / JCM 21823 / NBRC 15573 / CFN 42): ccmA, Cytochrome c biogenesis ATP-binding export protein CcmA (Q2K396; by sequence model)
- Rhizobium johnstonii (strain DSM 114642 / LMG 32736 / 3841) (Rhizobium leguminosarum bv. viciae): ccmA, Cytochrome c biogenesis ATP-binding export protein CcmA (Q1MAL7; by sequence model)
- Rhizobium meliloti (strain 1021) (Ensifer meliloti) (Sinorhizobium meliloti): ccmA, Cytochrome c biogenesis ATP-binding export protein CcmA (Q92L55; by sequence model)
- Rhodobacter capsulatus (strain ATCC BAA-309 / NBRC 16581 / SB1003): ccmA, Cytochrome c biogenesis ATP-binding export protein CcmA (P29959; by sequence model)
- Rhodopseudomonas palustris (strain ATCC BAA-98 / CGA009): ccmA, Cytochrome c biogenesis ATP-binding export protein CcmA (Q6NDA6; by sequence model)
- Rhodopseudomonas palustris (strain BisB18): ccmA, Cytochrome c biogenesis ATP-binding export protein CcmA (Q21CV6; by sequence model)
- Rhodopseudomonas palustris (strain BisB5): ccmA, Cytochrome c biogenesis ATP-binding export protein CcmA (Q13DS7; by sequence model)
- Rhodopseudomonas palustris (strain HaA2): ccmA, Cytochrome c biogenesis ATP-binding export protein CcmA (Q2J3F7; by sequence model)
- Rhodospirillum rubrum (strain ATCC 11170 / ATH 1.1.1 / DSM 467 / LMG 4362 / NCIMB 8255 / S1): ccmA, Cytochrome c biogenesis ATP-binding export protein CcmA (Q2RYF0; by sequence model)
- Rickettsia bellii (strain RML369-C): ccmA, Cytochrome c biogenesis ATP-binding export protein CcmA (Q1RKE4; by sequence model)
- Rickettsia conorii (strain ATCC VR-613 / Malish 7): ccmA, Cytochrome c biogenesis ATP-binding export protein CcmA (Q92G95; by sequence model)
- Rickettsia felis (strain ATCC VR-1525 / URRWXCal2) (Rickettsia azadi): ccmA, Cytochrome c biogenesis ATP-binding export protein CcmA (Q4UK25; by sequence model)
- Rickettsia prowazekii (strain Madrid E): ccmA, Cytochrome c biogenesis ATP-binding export protein CcmA (Q9ZCF9; by sequence model)
- Rickettsia typhi (strain ATCC VR-144 / Wilmington): ccmA, Cytochrome c biogenesis ATP-binding export protein CcmA (Q68VV5; by sequence model)
- Roseobacter denitrificans (strain ATCC 33942 / OCh 114) (Erythrobacter sp. (strain OCh 114)) (Roseobacter denitrificans): ccmA, Cytochrome c biogenesis ATP-binding export protein CcmA (Q166I9; by sequence model)
- Ruegeria pomeroyi (strain ATCC 700808 / DSM 15171 / DSS-3) (Silicibacter pomeroyi): ccmA, Cytochrome c biogenesis ATP-binding export protein CcmA (Q5LR15; by sequence model)
- Ruegeria sp. (strain TM1040) (Silicibacter sp.): ccmA, Cytochrome c biogenesis ATP-binding export protein CcmA (Q1GHY4; by sequence model)
- Saccharophagus degradans (strain 2-40 / ATCC 43961 / DSM 17024): ccmA, Cytochrome c biogenesis ATP-binding export protein CcmA (Q21JK3; by sequence model)
- Salmonella choleraesuis (strain SC-B67): ccmAE, Putative bifunctional cytochrome c-type biogenesis protein CcmAE (Q57I19; curator inference); ccmA1, Cytochrome c biogenesis ATP-binding export protein CcmA 1 (Q57M97; by sequence model)
- Salmonella paratyphi A (strain ATCC 9150 / SARB42): ccmA1, Cytochrome c biogenesis ATP-binding export protein CcmA 1 (Q5PI55; by sequence model); ccmA2, Cytochrome c biogenesis ATP-binding export protein CcmA 2 (Q5PKT6; by sequence model)
- Salmonella typhi: ccmA1, Cytochrome c biogenesis ATP-binding export protein CcmA (P61377; by sequence model)
- Salmonella typhimurium (strain LT2 / SGSC1412 / ATCC 700720): ccmA2, Cytochrome c biogenesis ATP-binding export protein CcmA 2 (P61378; by sequence model); ccmA1, Cytochrome c biogenesis ATP-binding export protein CcmA 1 (Q8ZKZ9; by sequence model)
- Shewanella denitrificans (strain OS217 / ATCC BAA-1090 / DSM 15013): ccmA, Cytochrome c biogenesis ATP-binding export protein CcmA (Q12I82; by sequence model)
- Shewanella frigidimarina (strain NCIMB 400): ccmA, Cytochrome c biogenesis ATP-binding export protein CcmA (Q089M3; by sequence model)
- Shewanella oneidensis (strain ATCC 700550 / JCM 31522 / CIP 106686 / LMG 19005 / NCIMB 14063 / MR-1): ccmA, Cytochrome c biogenesis ATP-binding export protein CcmA (Q8EK40; by sequence model)
- Shewanella sp. (strain MR-4): ccmA, Cytochrome c biogenesis ATP-binding export protein CcmA (Q0HNQ5; by sequence model)
- Shewanella sp. (strain MR-7): ccmA, Cytochrome c biogenesis ATP-binding export protein CcmA (Q0I074; by sequence model)
- Shigella boydii serotype 4 (strain Sb227): ccmA, Cytochrome c biogenesis ATP-binding export protein CcmA (Q31Z24; by sequence model)
- Shigella dysenteriae serotype 1 (strain Sd197): ccmA, Cytochrome c biogenesis ATP-binding export protein CcmA (Q32I01; by sequence model)
- Shigella flexneri: ccmA, Cytochrome c biogenesis ATP-binding export protein CcmA (Q83KD5; by sequence model)
- Shigella sonnei (strain Ss046): ccmA, Cytochrome c biogenesis ATP-binding export protein CcmA (Q3Z006; by sequence model)
- Sodalis glossinidius (strain morsitans): ccmA, Cytochrome c biogenesis ATP-binding export protein CcmA (Q2NSG3; by sequence model)
- Sphingopyxis alaskensis (strain DSM 13593 / LMG 18877 / RB2256) (Sphingomonas alaskensis): ccmA, Cytochrome c biogenesis ATP-binding export protein CcmA (Q1GS38; by sequence model)
- Tatumella citrea (Pantoea citrea): ccmA, Cytochrome c biogenesis ATP-binding export protein CcmA (Q9Z651; by sequence model)
- Vibrio cholerae serotype O1 (strain ATCC 39315 / El Tor Inaba N16961): ccmA, Cytochrome c biogenesis ATP-binding export protein CcmA (Q9KQE3; by sequence model)
- Vibrio parahaemolyticus serotype O3:K6 (strain RIMD 2210633): ccmA, Cytochrome c biogenesis ATP-binding export protein CcmA (Q87MK8; by sequence model)
- Vibrio vulnificus (strain CMCP6): ccmA, Cytochrome c biogenesis ATP-binding export protein CcmA (Q8DB62; by sequence model)
- Vibrio vulnificus (strain YJ016): ccmA, Cytochrome c biogenesis ATP-binding export protein CcmA (Q7MIR0; by sequence model)
- Wolbachia pipientis wMel: ccmA, Cytochrome c biogenesis ATP-binding export protein CcmA (Q73HX8; by sequence model)
- Xanthomonas campestris pv. campestris (strain 8004): ccmA, Cytochrome c biogenesis ATP-binding export protein CcmA (Q4UVG2; by sequence model)
- Xanthomonas campestris pv. campestris (strain ATCC 33913 / DSM 3586 / NCPPB 528 / LMG 568 / P 25): ccmA, Cytochrome c biogenesis ATP-binding export protein CcmA (Q8P8M1; by sequence model)
- Xanthomonas citri pv. citri (strain 306): ccmA, Cytochrome c biogenesis ATP-binding export protein CcmA (Q8PK53; by sequence model)
- Xanthomonas euvesicatoria pv. vesicatoria (strain 85-10) (Xanthomonas campestris pv. vesicatoria): ccmA, Cytochrome c biogenesis ATP-binding export protein CcmA (Q3BSL0; by sequence model)
- Xanthomonas oryzae pv. oryzae (strain KACC10331 / KXO85): ccmA, Cytochrome c biogenesis ATP-binding export protein CcmA (Q5H0W2; by sequence model)
- Xanthomonas oryzae pv. oryzae (strain MAFF 311018): ccmA, Cytochrome c biogenesis ATP-binding export protein CcmA (Q2P3U8; by sequence model)
- Xenopus tropicalis (Western clawed frog) (Silurana tropicalis): abcb6, ATP-binding cassette sub-family B member 6 (Q08D64; physiological direction left-to-right; by similarity)
- Xylella fastidiosa (strain 9a5c): ccmA, Cytochrome c biogenesis ATP-binding export protein CcmA (Q9PAP0; by sequence model)
- Xylella fastidiosa (strain Temecula1 / ATCC 700964): ccmA, Cytochrome c biogenesis ATP-binding export protein CcmA (Q87BH8; by sequence model)
- Yersinia pestis: ccmA, Cytochrome c biogenesis ATP-binding export protein CcmA (Q8ZD58; by sequence model)
- Yersinia pestis bv. Antiqua (strain Antiqua): ccmA, Cytochrome c biogenesis ATP-binding export protein CcmA (Q1C647; by sequence model)
- Yersinia pestis bv. Antiqua (strain Nepal516): ccmA, Cytochrome c biogenesis ATP-binding export protein CcmA (Q1CHI9; by sequence model)
- Yersinia pseudotuberculosis serotype I (strain IP32953): ccmA, Cytochrome c biogenesis ATP-binding export protein CcmA (Q668T8; by sequence model)
- Zymomonas mobilis subsp. mobilis (strain ATCC 31821 / ZM4 / CP4): ccmA, Cytochrome c biogenesis ATP-binding export protein CcmA (Q5NQX0; by sequence model)

Literature: PMID:1850420, PMID:17006453, PMID:7862087, PMID:9889977
